Reaction class: C8y-C8y:N1b+*-*+O5x:N4y+N5x-N4y+N5x; N2a-N1a:*-*:C8y-C8y
KEGG reaction class RC03167 (atom-type changes at the reaction centre, the different atoms and the matched atoms)

Substrate-product pairs
[tRNA(Ile2)]-cytidine34 / [tRNA(Ile2)]-2-agmatinylcytidine34

Reactions
ATP + Agmatine + [tRNA(Ile2)]-cytidine34 + H2O <=> [tRNA(Ile2)]-2-agmatinylcytidine34 + AMP + 2 Orthophosphate (R10496)
